C3b-C6a:N3a+*+*-*+O6a+O6a:C2b-C2b
KEGG reaction class RC01336 (atom-type changes at the reaction centre, the different atoms and the matched atoms)

Substrate-product pairs:
  Acrylic acid / Acrylonitrile

Reactions:
  Acrylonitrile + 2 H2O <=> Acrylic acid + Ammonia (R05358)

Pathways:
  Styrene degradation (rn00643)
  Microbial metabolism in diverse environments (rn01120)

Orthologs:
  aliphatic nitrilase [EC:3.5.5.7] (K01502)
